Organism: Homo sapiens
Source: CORUM
Cell line: in vitro
Purification: bioluminescence resonance energy transfer
Reference: PMID 29497379

Subunits (3):
- ADA (adenosine deaminase): Adenosine deaminase
- ADORA2A (adenosine A2a receptor): Adenosine receptor A2a
- DPP4 (dipeptidyl peptidase 4): Dipeptidyl peptidase 4

Complex: ADA-ADORA2A-DPP4 complex
The trimeric complex CD26-ADA-A2AR is shown to involve two cells, where extracellular ADA forms a bridge between membrane-bound CD26 on one cell and membrane-bound A2AR on another cell. The existence of this ternary complex is in good agreement with the hypothesis that ADA could bridge T-cells (expressing CD26) and dendritic cells (expressing A2AR). The authors assume that both CD26 and A2AR are homodimeric.
Synonyms: CD26-ADA-A2AR complex
Functions: G protein-coupled adenosine receptor signaling pathway; G protein-coupled receptor signaling pathway; G protein-coupled purinergic nucleotide receptor signaling pathway; intercellular bridge organization; cell-cell adhesion
